# Mammarenavirus RNA-directed RNA polymerase L
KEGG ortholog K25303
Symbol: L
EC: 2.7.7.48, 3.1.-.-

Pathways:
  Viral genome structure (map03230)
  Viral replication (map03240)
  Virion - Lassa virus and SFTS virus (map03273)
